A KEGG ortholog group

Pathways
* Peroxisome (map04146)
* Peroxisome - yeast (map04149)

Diseases
* Neonatal adrenoleukodystrophy (H00177)
* Peroxisome biogenesis disorder (H00205)
* Zellweger syndrome (H01342)

Functional classification
* KEGG Orthology (KO) > Brite Hierarchies > Protein families: genetic information processing > Ubiquitin system
* Enzymes > 2. Transferases > 2.3  Acyltransferases > 2.3.2  Aminoacyltransferases > 2.3.2.27  RING-type E3 ubiquitin transferase
* Enzymes > 2. Transferases > 2.3  Acyltransferases > 2.3.2  Aminoacyltransferases > 2.3.2.36  RING-type E3 ubiquitin transferase (cysteine targeting)
* Ubiquitin system > Ubiquitin ligases (E3) > Single Ring-finger type E3 > Peripheral membrane proteins

The ortholog described above: peroxin-2
KEGG ortholog K06664
Symbol: PEX2, PXMP3
EC: 2.3.2.27, 2.3.2.36

Genes in model organisms
* Homo sapiens (human): PEX2
* Mus musculus (house mouse): Pex2
* Drosophila melanogaster (fruit fly): Pex2
* Caenorhabditis elegans (nematode): prx-2
* Saccharomyces cerevisiae (budding yeast): PEX2
* Arabidopsis thaliana (thale cress): TED3
* Rattus norvegicus (rat): Pex2
* Danio rerio (zebrafish): pex2
* Oryza sativa japonica (Japanese rice): 4338276

Cross-references
* TC: 3.A.20.1

References
* Prestele J et al. Different functions of the C3HC4 zinc RING finger peroxins PEX10, PEX2, and PEX12 in peroxisome formation and matrix protein import. Proc Natl Acad Sci U S A 107:14915-20 (2010) doi:10.1073/pnas.1009174107
* Platta HW et al. Pex2 and pex12 function as protein-ubiquitin ligases in peroxisomal protein import. Mol Cell Biol 29:5505-16 (2009) doi:10.1128/MCB.00388-09
